# (GlcNAc)2 (Man)7 (Asn)1
KEGG glycan G00232

Properties:
  Mass: 1541.4 (Asn)
  Composition: (GlcNAc)2 (Man)7 (Asn)1

Cross-references:
  CCSD
  :
  1665
  1666
  1668
  1669
  3866
  4636
  5059
  5990
  6284
  7638
  7639
  7640
  7641
  7643
  7645
  7646
  15905
  16297
  16824
  36538
  38351
  43566
  47752
  GlyTouCan:
  G83161QT
  JCGGDB:
  JCGG-STR015175
